Pathway figure: Rapamycin Pharmacokinetic and Pharmacodynamic Relationships in Osteosarcoma: A Comparative Oncology Study in Dogs
Paper: Rapamycin Pharmacokinetic and Pharmacodynamic Relationships in Osteosarcoma: A Comparative Oncology Study in Dogs. Melissa C. Paoloni, et al. PLoS One. 2010;5(6):e11013. PMC2882366, F1

Caption: The mTOR pathway is the “nutrient sensor” of the cell and proximate targets of the pathway are responsible for both TOP and cap-dependent translation of proteins. Many of these proteins have been shown to be important in cancer progression, angiogenesis, autophagy and anti-apoptotic mechanisms. Rapamycin inhibits mTOR (via TORC1) following the formation of a complex with FKBP-12.
